EC 3.2.1.38: beta-D-fucosidase (BRENDA) (part 1 of 2)
Reaction: colanic acid + H2O = beta-D-fucopyranose + 6-O-AcGlcbeta(1-4)[6-O-pyruvylGalbeta(1-4)GlcAbeta(1-3)Galbeta(1-3)]Fucbeta(1-4)Fucbeta-R
Class: Hydrolases > Glycosylases > Glycosidases, i.e. enzymes that hydrolyse O- and S-glycosyl compounds
Synonyms: More, beta-D-fucoside fucohydrolase, beta-fucosidase, beta-D-glucosidase/beta-D-fucosidase, beta-D-gluco/fuco/galactosidase, beta-fucosidase I, beta-fucosidase II, beta-D-galactosidase/beta-D-fucosidase, 1,4-beta-fucoside hydrolase, colanase, FucA, beta-D-fucosidase, Pb280, M8 mutant of glycoside hydrolase GK3214, BglMKg, PRGH1, MeBglD2
BRENDA pathways: cellulose degradation; metabolism of disaccharids
KEGG pathways: Galactose metabolism; Starch and sucrose metabolism
MetaCyc pathways: cellulose degradation II (fungi); lactose degradation III

Zeng, Y.; Li, Y.; Gu, Y.; Zhang, S. Purification and characterization of a strictly specific beta-D-fucosidase from Aspergillus phoenicis (1992), Arch. Biochem. Biophys., 1, 226-230.
Organisms: Aspergillus phoenicis
Natural substrates and products: 4-nitrophenyl beta-D-fucoside + H2O -> beta-D-fucose + 4-nitrophenol (strictly specific)
Substrates and products: 4-O-beta-D-glucopyranosyl-D-glucose + H2O -> beta-D-glucose + D-glucose (cellobiose, weak activity after prolonged incubation); p-nitrophenyl-beta-D-fucoside + H2O -> p-nitrophenol + beta-D-fucose (high activity)
Activators (+): 2-mercaptoethanol (activation); beta-D-glucose (strong activation); glycerol (activation); Salicin (activation); Serum albumin (activation)
Inhibitors (-): 1-ethyl-3-(3-dimethylaminopropyl)carbodiimide; 4-O-beta-D-glucopyranosyl-D-glucose (cellobiose); Ag+ (strong inhibition); beta-D-fucose; D-fucono-gamma-lactone; dicarbonic acid diethyl ester; Hg2+ (strong inhibition); iodoacetate (strong inhibition); N-bromosuccinimide; N-ethylmaleimide (strong inhibition); p-chloromercuribenzoate (strong inhibition)
KM: 2.4 mM for p-nitrophenyl-beta-D-fucoside
Specific activity: 7.6 µmol/min/mg
Source tissue: cell culture
Subunits: monomer (1 * 57000, SDS-PAGE, gel filtration)
Molecular weight: 57000 Da (SDS-PAGE, gel filtration)
pH optimum: 6
pH range: 5.5-6.5
Temperature optimum: 40 °C
Thermal stability: 30 °C (stable below); 45 °C (inactivation after 30 min)
Stability: freezing and thawing inactivates
Oxidation stability: 2-mercaptoethanol, 20 mM required during purification
Organic solvents: Glycerol (5% v/v required during purification)
Purification: to homogeneity by aqueous two phase separation, chromatography steps

Srisomsap, C.; Svasti, J.; Surarit, R.; Champattanachai, V.; Sawangareetrakul, P.; Boonpuan, K.; Subhasitanont, P.; Chokchaichamnankit, D. Isolation and characterization of an enzyme with beta-glucosidase and beta-fucosidase activities from Dalbergia cochinchinensis Pierre (1996), J. Biochem., 119, 585-590.
Organisms: Dalbergia cochinchinensis
Protein: thai rosewood
Substrates and products: (2-hydroxymethylphenyl)-beta-D-glucopyranoside + H2O -> 2-hydroxymethylphenol + beta-D-glucose (salicin, low activity); (R)-alpha-[(6-O-beta-D-glucopyranosyl-beta-D-glucopyranosyl)oxy]benzeneacetonitrile + H2O -> ? (amygdalin, low activity); p-nitrophenyl-alpha-L-arabinoside + H2O -> p-nitrophenol + alpha-L-arabinose (low activity); p-nitrophenyl-beta-D-fucoside + H2O -> p-nitrophenol + beta-D-fucose (high activity); p-nitrophenyl-beta-D-galactoside + H2O -> p-nitrophenol + beta-D-galactose (low activity); p-nitrophenyl-beta-D-glucoside + H2O -> p-nitrophenol + beta-D-glucose (high activity); p-nitrophenyl-beta-D-xyloside + H2O -> p-nitrophenol + beta-D-xylose (low activity)
Inhibitors (-): glucono 1,5-lactone (inhibitory between 0.1 and 1 mM); Hg2+ (strong inhibition at 0.001 mM); p-chloromercuribenzoate (strong inhibition between 0.01 mM and 0.001 mM)
KM: 0.54 mM for p-nitrophenyl-beta-D-fucoside; 5.37 mM for p-nitrophenyl-beta-D-glucoside
Specific activity: 48 µmol/min/mg (for beta-D-glucosidase activity); 62 µmol/min/mg (for beta-D-fucosidase activity)
Source tissue: seed (highest level compared to other tissues)
Molecular weight: 66000 Da (SDS-PAGE)
pH optimum: 5
Purification: to homogeneity by isoelectric focusing and chromatography steps

Surarit, R.; Matsui, H.; Chiba, S.; Svasti, J.; Srisomsap, C. Chemical modification of beta-glucosidase/beta-fucosidase from Dalbergia cochinchinensis Pierre by conduritol B epoxide (1996), Biosci. Biotechnol. Biochem., 60, 1265-1268.
Organisms: Dalbergia cochinchinensis
Protein: thai rosewood
Substrates and products: p-nitrophenyl-beta-D-fucoside + H2O -> p-nitrophenol + beta-D-fucose; p-nitrophenyl-beta-D-glucoside + H2O -> p-nitrophenol + beta-D-glucose
Inhibitors (-): conduritol B epoxide (loss of activity towards both substrates beta-D-glucoside and beta-D-fucoside, inactivation followed an all-or-none-type of modification, inactivation reduced in the presence of Tris); Tris (competitive inhibitor)
KM: 0.57 mM for p-nitrophenyl-beta-D-fucoside (in presence of inhibitory Tris); 4.7 mM for p-nitrophenyl-beta-D-glucoside (in presence of inhibitory Tris)
Source tissue: seed
Purification: to homogeneity by isoelectric focusing and chromatography steps
Names used: beta-D-glucosidase/beta-D-fucosidase

Surarit, R.; Matsui, H.; Chiba, S.; Svasti, J.; Srisomsap, C. Evidence for a single active site in beta-D-glucosidase/beta-D-fucosidase from Dalbergia cochinchinensis seeds (1997), Biosci. Biotechnol. Biochem., 61, 93-95.
Organisms: Dalbergia cochinchinensis
Protein: thai rosewood
Substrates and products: p-nitrophenyl-beta-D-fucoside + H2O -> p-nitrophenol + beta-D-fucose (contains a single active site for hydrolysis of both p-nitrophenyl-beta-D-fucoside and p-nitrophenyl-beta-D-glucoside); p-nitrophenyl-beta-D-glucoside + H2O -> p-nitrophenol + beta-D-glucose (contains a single active site for hydrolysis of both p-nitrophenyl-beta-D-glucoside and p-nitrophenyl-beta-D-fucoside)
Inhibitors (-): p-nitrophenyl-beta-D-fucoside (competitive inhibition of beta-D-glucosidase); p-nitrophenyl-beta-D-glucoside (competitive inhibition of beta-D-fucosidase)
Source tissue: seed
Purification: to homogeneity by isoelectric focusing and chromatography steps

Nunoura, N.; Ohdan, K.; Yano, T.; Yamamoto, K.; Kumagai, H. Purification and characterization of beta-D-glucosidase (beta-D-fucosidase) from Bifidobacterium berve clb acclimated to cellobiose (1996), Biosci. Biotechnol. Biochem., 60, 188-193.
Organisms: Bifidobacterium breve clb
Protein: increased activity after acclimation with cellobiose
Natural substrates and products: 4-nitrophenyl beta-D-fucoside + H2O -> beta-D-fucose + 4-nitrophenol (80% activity compared to beta-D-glucoside); 4-nitrophenyl beta-D-glucoside + H2O -> beta-D-glucose + 4-nitrophenol (20% more activity than on beta-D-fucoside, addition of D-glucose leads to formation of fucosylglucose as a product of transglycosylation reaction)
Substrates and products: (2-hydroxymethylphenyl)-beta-D-glucopyranoside + H2O -> 2-hydroxymethylphenol + beta-D-glucose; 2-O-beta-D-glucopyranosyl-D-glucopyranose + H2O -> beta-D-glucose + D-glucose (sophorose); 3-O-beta-D-glucopyranosyl-D-glucopyranose + H2O -> beta-D-glucose + D-glucose (laminaribiose); 4-methylumbelliferyl-beta-D-glucoside + H2O -> 4-methylumbelliferone + beta-D-glucose (increased activity after acclimation of bacteria to cellobiose medium); 4-O-beta-D-glucopyranosyl-D-glucose + H2O -> beta-D-glucose + D-glucose (cellobiose, weak activity after prolonged incubation); 6-O-beta-D-glucopyranosyl-D-glucose + H2O -> beta-D-glucose + D-glucose (gentiobiose); p-nitrophenyl-beta-D-fucoside + H2O -> p-nitrophenol + beta-D-fucose (80% activity compared to the activity towards beta-D-glucoside); p-nitrophenyl-beta-D-fucoside + H2O -> p-nitrophenol + beta-D-fucose (contains a single active site for hydrolysis of both p-nitrophenyl-beta-D-fucoside and p-nitrophenyl-beta-D-glucoside); p-nitrophenyl-beta-D-galactoside + H2O -> p-nitrophenol + beta-D-galactose (low activity); p-nitrophenyl-beta-D-glucoside + H2O -> p-nitrophenol + beta-D-glucose; p-nitrophenyl-beta-D-xyloside + H2O -> p-nitrophenol + beta-D-xylose (low activity)
Activators (+): beta-D-fructose (promotes beta-D-fucosidase activity, not beta-D-glucosidase activity); beta-D-glucose (promotes beta-D-fucosidase activity at 50 mM, not beta-D-glucosidase activity); beta-D-mannose (promotes beta-D-fucosidase activity, not beta-D-glucosidase activity); beta-D-xylose (promotes beta-D-fucosidase activity, not beta-D-glucosidase activity)
Inhibitors (-): 1-amino-1-deoxy-D-glucose; 1-butanol (inhibition above 50 mM); 1-propanol (inhibition above 50 mM); 4-O-beta-D-galactopyranosyl-D-glucose; 4-O-beta-D-glucopyranosyl-D-glucose (cellobiose); acetone (inhibition at low concentrations); acetonitrile (inhibition at low concentrations); Ag+ (inhibition at 1 mM); beta-D-fructofuranosyl-alpha-D-glucopyranoside; beta-D-fucose (inhibition of beta-D-glucosidase activity, beta-D-fucosidase activity hardly affected); beta-D-glucose (inhibition of beta-D-glucosidase activity, not beta-D-fucosidase activity); Cu2+ (inhibition at 1 mM); ethanol (inhibition above 50 mM); Hg2+ (inhibition at 1 mM); methanol (inhibition above 50 mM); p-chloromercuribenzoate (inhibition at 0.01 mM)
KM: 0.7 mM for p-nitrophenyl-beta-D-fucoside; 1.3 mM for p-nitrophenyl-beta-D-glucoside
Specific activity: 54.6 µmol/min/mg (for beta-D-fucosidase activity); 67.3 µmol/min/mg (for beta-D-glucosidase activity)
Source tissue: cell culture
Subunits: monomer (1 * 47000-48000, SDS-PAGE, native PAGE)
Molecular weight: 47000-48000 Da (native gradient PAGE, SDS-PAGE)
pH optimum: 5.5
pH range: 5-7 (90% activity between pH 5-7, 70% activity remained at pH 4.5 and pH 8.5)
Temperature optimum: 45 °C
Thermal stability: 40 °C (stable up to, 60% activity after incubation at 50°C)
Purification: to homogeneity by chromatography steps
Application: synthesis (synthesis of fucosylsugars using the transglycosylation activity)
Names used: beta-D-glucosidase/beta-D-fucosidase

Giordani, R.; Lafon, L. A beta-D-fucosidase from Asclepias curassavica latex (1993), Phytochemistry, 33, 1327-1331.
Organisms: Asclepias curassavica
Substrates and products: p-nitrophenyl-2-amino-2-deoxy-D-glucoside + H2O -> p-nitrophenol + 2-amino-2-deoxy-D-glucose; p-nitrophenyl-alpha-D-galactoside + H2O -> p-nitrophenol + alpha-D-galactose; p-nitrophenyl-beta-D-fucoside + H2O -> p-nitrophenol + beta-D-fucose; p-nitrophenyl-beta-D-galactoside + H2O -> p-nitrophenol + beta-D-galactose; p-nitrophenyl-beta-D-glucoside + H2O -> p-nitrophenol + beta-D-glucose
Metals and ions: Ca2+ (stimulation at 25 mM); K+ (stimulation at 25 mM); Li+ (stimulation at 25 mM); Mg2+ (stimulation at 25 mM); Mn2+ (stimulation at 25 mM); Na+ (stimulation at 25 mM); Sr2+ (stimulation at 25 mM)
Inhibitors (-): 2-amino-2-deoxy-D-glucose (non-competitive inhibition); Ba2+ (strong inhibition at 25 mM); beta-D-fucose (competitive inhibitor); beta-D-galactose (non-competitive inhibition); beta-D-glucose (non-competitive inhibitor); Cu2+ (strong inhibition at 25 mM); EDTA (inhibition at 25 mM); Fe3+ (complete inhibition at 25 mM); Hg2+ (complete inhibition at 25 mM); La3+ (strong inhibition at 25 mM); Zn2+ (strong inhibition at 25 mM)
KM: 6.58 mM for p-nitrophenyl-beta-D-fucoside
Specific activity: 2853 µmol/min/mg
Localisation: extracellular
Source tissue: latex
Subunits: monomer (1 * 49000-51000, SDS-PAGE, gel filtration)
Molecular weight: 49000-51000 Da (gel filtration, SDS-PAGE)
pH optimum: 5.5
Temperature optimum: 55 °C
Thermal stability: 50 °C (stable up to, 10% activity at 55°C)
Purification: to homogeneity by anion exchange and gel chromatography

Giordani, R.; Noat, G. Isolation, molecular properties and kinetic studies of a strict beta-fucosidase from Lactuca sativa latex (1988), Eur. J. Biochem., 175, 619-625.
Organisms: Lactuca sativa
Natural substrates and products: 4-nitrophenyl beta-D-fucoside + H2O -> beta-D-fucose + 4-nitrophenol (implication in cell wall degradation; product: the only products released from hypokotyl cell walls)
Substrates and products: p-nitrophenyl-beta-D-fucoside + H2O -> p-nitrophenol + beta-D-fucose (strict beta-D-fucosidase, no stereospecificity); p-nitrophenyl-beta-L-fucoside + H2O -> p-nitrophenol + beta-L-fucose
Inhibitors (-): arsenate; beta-D-fucose (competitive inhibitor)
KM: 8 mM for p-nitrophenyl-beta-D-fucoside
Specific activity: 430 µmol/min/mg
Localisation: extracellular
Source tissue: latex
Subunits: monomer (1 * 37000, SDS-PAGE, gel filtration)
Molecular weight: 37000 Da (SDS-PAGE, gel filtration)
pH optimum: 5.5
pH range: 4.5-7
pH stability: 7.5 (rapid inactivation above)
Thermal stability: 60 °C (important inactivation at and above)
Storage: 4°C, 0.01 M citrate pH 5.5, 0.02% sodium azide, several months
Purification: to homogeneity by 2step chromatography technique

Hebraud, M.; Fevre, M. Characterization of glycoside and polysaccharide hydrolases secreted by the rumen anaerobic fungi Neocallimastix frontalis, Sphaeromonas communis and Piromonas communis (1988), J. Gen. Microbiol., 134, 1123-1129.
Organisms: Caecomyces communis, Neocallimastix frontalis, Piromyces communis
Substrates and products: p-nitrophenyl-beta-D-fucoside + H2O -> p-nitrophenol + beta-D-fucose [Neocallimastix frontalis, Piromyces communis, Caecomyces communis]
KM: for p-nitro-phenyl-beta-D-fucoside (0.37 mg/ml) [Caecomyces communis]; for p-nitro-phenyl-beta-D-fucoside (0.3 mg/ml) [Piromyces communis]; for p-nitro-phenyl-beta-D-fucoside (0.39 mg/ml) [Neocallimastix frontalis]
Localisation: extracellular [Neocallimastix frontalis, Piromyces communis, Caecomyces communis]
Source tissue: cell culture [Neocallimastix frontalis, Piromyces communis, Caecomyces communis]
pH optimum: 6-6.5 [Neocallimastix frontalis, Piromyces communis, Caecomyces communis]
Temperature optimum: 55 °C [Neocallimastix frontalis, Piromyces communis, Caecomyces communis]

Melgar, M.J.; Cabezas, J.A.; Calvo, P. Kinetic studies on beta-D-fucosidase of Littorina littorea L. (1985), Comp. Biochem. Physiol. B, 80, 149-156.
Organisms: Littorina littorea
Substrates and products: p-nitrophenyl-beta-D-fucoside + H2O -> p-nitrophenol + beta-D-fucose (common active site for beta-D-fucosidase and beta-D-glucosidase, transglycosylation activity, independent active site for beta-D-galactosidase); p-nitrophenyl-beta-D-galactoside + H2O -> p-nitrophenol + beta-D-galactose (low activity); p-nitrophenyl-beta-D-glucoside + H2O -> p-nitrophenol + beta-D-glucose
Activators (+): beta-D-fucose (activation at high concentrations, inhibition of beta-D-galactosidase and beta-D-glucosidase activity); beta-D-galactose (activation at high concentrations, inhibition of beta-D-galactosidase activity); beta-D-glucose (activation at high concentrations, inhibition of beta-D-galactosidase activity)
Inhibitors (-): beta-D-fucose (competitive inhibitor); beta-D-galactose (non-competitive inhibition); beta-D-glucose (competitive inhibition)
KM: 0.29 mM for p-nitrophenyl-beta-D-fucoside; 0.39 mM for p-nitrophenyl-beta-D-glucoside; 2.22 mM for p-nitrophenyl-beta-D-galactoside
Source tissue: digestive gland
pH optimum: 5.5
Purification: to homogeneity by several chromatography steps

Chinchetru, M.A.; Cabezas, J.A.; Calvo, P. Characterization and kinetics of beta-D-gluco/fuco/galactosidase from sheep liver (1983), Comp. Biochem. Physiol. B, 75, 719-728.
Organisms: Ovis aries aries
Protein: sheep
Substrates and products: p-nitrophenyl-beta-D-fucoside + H2O -> p-nitrophenol + beta-D-fucose (common active site for beta-D-fucosidase and beta-D-glucosidase, transglycosylation activity, independent active site for beta-D-galactosidase); p-nitrophenyl-beta-D-fucoside + H2O -> p-nitrophenol + beta-D-fucose (contains a single active site for hydrolysis of both p-nitrophenyl-beta-D-fucoside and p-nitrophenyl-beta-D-glucoside); p-nitrophenyl-beta-D-galactoside + H2O -> p-nitrophenol + beta-D-galactose; p-nitrophenyl-beta-D-glucoside + H2O -> p-nitrophenol + beta-D-glucose (contains a single active site for hydrolysis of both p-nitrophenyl-beta-D-glucoside and p-nitrophenyl-beta-D-fucoside)
Inhibitors (-): 4-O-alpha-D-glucopyranosyl-D-glucose (effective inhibitor at 50 mM); beta-D-fucose (strong competitive inhibition); beta-D-galactose (competitive inhibition); beta-D-glucose (weak competitive inhibition); D-fucono-gamma-lactone (effective inhibition at 50 mM); glucono 1,5-lactone (effective inhibition at 50 mM); Hg2+ (effective inhibitor at 10 mM); KCN (effective inhibitor at 10 mM); Tris (effective inhibitor at 10 mM); Urea (lowers beta-D-glucosidase and beta-D-fucosidase activities, not beta-D-galactosidase activity)
KM: 0.2 mM for p-nitrophenyl-beta-D-glucoside; 0.25 mM for p-nitrophenyl-beta-D-galactoside; 0.33 mM for p-nitrophenyl-beta-D-fucoside
Source tissue: liver
pH optimum: 4.5-5.5
pH stability: 5.5-7 (beta-D-fucosidase, beta-D-glucosidase, beta-D-galactosidase activity)
Thermal stability: 40 °C (not stable above)
Stability: stable against repeated freezing and thawing cycles, activity unstable in SDS
Purification: to homogeneity by several chromatography steps, isoelectric focusing
Names used: beta-D-gluco/fuco/galactosidase

Rodriguez, J.A.; Cabezas, J.A.; Calvo, P. beta-Fucosidase, beta-glucosidase and beta-galactosidase activities associated in bovine liver (1982), Int. J. Biochem., 14, 695-698.
Organisms: Bos taurus
Protein: bovine
Substrates and products: p-nitrophenyl-beta-D-fucoside + H2O -> p-nitrophenol + beta-D-fucose; p-nitrophenyl-beta-D-galactoside + H2O -> p-nitrophenol + beta-D-galactose (worst substrate); p-nitrophenyl-beta-D-glucoside + H2O -> p-nitrophenol + beta-D-glucose (best substrate)
Inhibitors (-): beta-D-fucose (strong competitive inhibition); beta-D-galactose (competitive inhibition); beta-D-glucose
KM: 0.1 mM for p-nitrophenyl-beta-D-glucoside; 0.26 mM for p-nitrophenyl-beta-D-fucoside; 0.3 mM for p-nitrophenyl-beta-D-galactoside
Source tissue: liver
pH optimum: 4.5-6.5
Purification: isoelectric focusing

Colas, B. Inactivation of beta-fucosidase by iodine, N-acetylimidazole and tetranitromethane. Evidence for the existence of essential tyrosine residues (1981), Biochim. Biophys. Acta, 657, 535-538.
Organisms: Achatina balteata
Protein: african snail
Substrates and products: p-nitrophenyl-beta-D-fucoside + H2O -> p-nitrophenol + beta-D-fucose (maximum catalytic activity)
Inhibitors (-): KI (lactose protects against inactivation); N-Acetylimidazole (progressive inactivation); Tetranitromethane (lactose protects against inactivation)
Specific activity: 63 µmol/min/mg
Localisation: extracellular
Source tissue: digestive juice (two forms, beta-fucosidase I and beta-fucosidase II)
Purification: to homogeneity

Colas, B. Kinetic studies on beta-D-fucosidases of Achatina balteata (1980), Biochim. Biophys. Acta, 613, 448-458.
Organisms: Achatina balteata
Protein: african snail
Substrates and products: 4-O-beta-D-galactopyranosyl-D-glucose + H2O -> beta-D-galactose + D-glucose; 4-O-beta-D-glucopyranosyl-D-glucose + H2O -> beta-D-glucose + D-glucose; 6-bromo-2-naphthyl-beta-D-fucoside + H2O -> 6-bromo-2-naphthol + beta-D-fucose; 6-bromo-2-naphthyl-beta-D-galactoside + H2O -> 6-bromo-2-naphthol + beta-D-galactose; 6-bromo-2-naphthyl-beta-D-glucoside + H2O -> 6-bromo-2-naphthol + beta-D-glucose; o-nitrophenyl-beta-D-galactoside + H2O -> o-nitrophenol + beta-D-galactose; o-nitrophenyl-beta-D-glucoside + H2O -> o-nitrophenol + beta-D-glucose; p-nitrophenyl-beta-D-fucoside + H2O -> p-nitrophenol + beta-D-fucose (specific for the beta-anomeric configuration of the glycosidic linkage, high binding specificity towards beta-D-fucoside for both beta-D-fucosidases I + II); p-nitrophenyl-beta-D-fucoside + H2O -> p-nitrophenol + beta-D-fucose (maximum catalytic activity); p-nitrophenyl-beta-D-galactoside + H2O -> p-nitrophenol + beta-D-galactose; p-nitrophenyl-beta-D-glucoside + H2O -> p-nitrophenol + beta-D-glucose; p-nitrophenyl-beta-D-xyloside + H2O -> p-nitrophenol + beta-D-xylose
Inhibitors (-): 4-O-beta-D-galactopyranosyl-D-glucose (competitive inhibition); Ca2+ (slight inhibition at 50 mM, beta-D-fucosidase II not affected); Co2+ (50% inhibition at 50 mM for beta-D-fucosidase I, 22% inhibition for beta-D-fucosidase II); Cu2+ (complete inhibition for both beta-D-fucosidases I + II at 50 mM); F- (slight inhibition at 50 mM, beta-D-fucosidase II less affected); Mn2+ (slight inhibition at 50 mM, beta-D-fucosidase II less affected); Ni2+ (47% inhibition at 50 mM for beta-D-.fucosidase I, 25% inhibition at 50 mM for beta-D-fucosidase II); Tris (competitive inhibitor; non-competitive inhibition for beta-D-fucosidase I, competitive inhibition for beta-D-fucosidase II); Zn2+ (strong inhibition at 50 mM, beat-D-fucosidase II less affected)
Localisation: extracellular
Source tissue: digestive juice (two forms, beta-fucosidase I and beta-fucosidase II)
pH range: 5.2-5.6 (for both beta-fucosidase I + II)
Temperature optimum: 51-52 °C (beta-fucosidase I); 54-55 °C (beta-fucosidase II)
Purification: to homogeneity
Names used: beta-fucosidase I; beta-fucosidase II

Colas, B. Some physicochemical and structural properties of two beta-fucosidases from Achatina balteata (1978), Biochim. Biophys. Acta, 527, 150-158.
Organisms: Achatina balteata
Protein: african snail
Substrates and products: p-nitrophenyl-beta-D-fucoside + H2O -> p-nitrophenol + beta-D-fucose; p-nitrophenyl-beta-D-galactoside + H2O -> p-nitrophenol + beta-D-galactose; p-nitrophenyl-beta-D-glucoside + H2O -> p-nitrophenol + beta-D-glucose
Inhibitors (-): Urea (activity of fucosidase I more rapidly lost than that of fucosidase II in 6 M urea)
Localisation: extracellular
Source tissue: digestive juice (two forms, beta-fucosidase I and beta-fucosidase II)
Post-translational modification: glycoprotein (contains galactose, glucose, mannose, fucose, 15.5%, w/w, for beta-fucosidase I, 7.5%, w/w, for beta-fucosidase II, contains hexosamines, 6.1%, w/w, for beta-fucosidase I, 5.2%, w/w, for beta-fucosidase II, no sialic acid found)
Subunits: dimer (1 * 170000 + 1 * 190000, beta-fucosidase I, SDS-PAGE, gel filtration, ultracentrifugation); monomer (1 * 110000, beta-fucosidase II, SDS-PAGE, gel filtration, ultracentrifugation)
Molecular weight: 105000-120000 Da (beta-fucosidase II, gel filtration, ultracentrifugation); 110000 Da (1 * 110000, beta-fucosidase II, SDS-PAGE, gel filtration, ultracentrifugation); 170000 Da (1 * 170000 + 1 * 190000, beta-fucosidase I, SDS-PAGE, gel filtration, ultracentrifugation); 190000 Da (1 * 170000 + 1 * 190000, beta-fucosidase I, SDS-PAGE, gel filtration, ultracentrifugation); 300000-360000 Da (beta-fucosidase I, gel filtration, ultracentrifugation)
pH stability: 5-7.5 (beta-fucosidase II); 5.5-7 (beta-fucosidase I)
Thermal stability: 53 °C (beta-fucosidase I, 60% loss of activity); 55 °C (beta-fucosidase II, 50% loss of activity)
Stability: repeated freezing and thawing cycles don't affect fucosidase II, 30% loss of activity for beta-fucosidase I after 3 cycles
Storage: 4°C, 50 mM sodium acetate, pH 5.4, several months
Purification: to homogeneity
Renaturation: 50% recovery for beta-fucosidase II, 25% recovery for beta-fucosidase I after treatment with 6 M urea
Names used: beta-fucosidase I; beta-fucosidase II

Yamada, M.; Ikeda, K.; Egami, F. Further studies on glycosidases from liver of Turbo cornutus with special reference to beta-galactosidase, alpha-L-arabinosidase and beta-D-fucosidase activities (1973), J. Biochem., 73, 69-76.
Organisms: Turbo cornutus
Substrates and products: p-nitrophenyl-alpha-L-arabinoside + H2O -> p-nitrophenol + alpha-L-arabinose (low activity); p-nitrophenyl-beta-D-fucoside + H2O -> p-nitrophenol + beta-D-fucose (highest activity towards beta-D-fucoside, also beta-D-galactosidase, beta-D-glucosidase and alpha-L-arabinosidase activities); p-nitrophenyl-beta-D-galactoside + H2O -> p-nitrophenol + beta-D-galactose; p-nitrophenyl-beta-D-glucoside + H2O -> p-nitrophenol + beta-D-glucose
Inhibitors (-): CuSO4 (64% inhibition at 1 mM, alpha-L-arabinosidase activity less affected); Hg2+ (89% inhibition at 1 mM); KCN (70% inhibition at 1 mM, alpha-L-arabinosidase activity less affected)
KM: 3.5 mM for p-nitrophenyl-beta-D-galactoside
Specific activity: 2.47 µmol/min/mg
Source tissue: liver
pH optimum: 5 (optimal pH for alpha-L-arabinosidase activity); 5.5 (optimal pH for beta-D-galactosidase, beta-D-glucosidase and beta-D-fucosidase activities)
Purification: pH 8 treatment, 2step chromatography, activities towards beta-D-fucoside, beta-D-galactoside, beta-D-glucoside and alpha-L-arabinoside remain in the same protein peak
Names used: beta-D-galactosidase/beta-D-fucosidase

Wiederschain, G.Y.; Prokopenkov, A.A. beta-D-Galactosidase and beta-D-fucosidase of pig kidney (1971), Arch. Biochem. Biophys., 158, 539-543.
Organisms: Sus scrofa
Protein: pig
Substrates and products: p-nitrophenyl-beta-D-fucoside + H2O -> p-nitrophenol + beta-D-fucose; p-nitrophenyl-beta-D-galactoside + H2O -> p-nitrophenol + beta-D-galactose
Inhibitors (-): beta-D-fucose (24.5% inhibition at 20 mM for beta-D-galactosidase activity, 8.25% inhibition for beta-D-fucosidase activity); beta-D-galactose (7.5% inhibition at 20 mM for beta-D-galactosidase activity, 6.5% inhibition at 20 mM for beta-D-fucosidase activity); D-galactono-1,4-lactone (64% inhibition at 20 mM for beta-D-galactosidase activity, 29.5% inhibition at 20 mM for beta-D-fucosidase activity)
Source tissue: kidney
pH optimum: 5
pH stability: 4.5 (rapid inactivation below pH 4.5)
Thermal stability: 45 °C (rapid inactivation above 45°C)
Purification: partial

Levvy, G.A.; McAllan, A. beta-D-Fucosidase in the limpet, Patella vulgata (1963), Biochem. J., 87, 206-209.
Organisms: Patella vulgata
Substrates and products: p-nitrophenyl-beta-D-fucoside + H2O -> p-nitrophenol + beta-D-fucose
Inhibitors (-): D-fucono-1,4-lactone (50% inhibition at 0.057 mM); D-galactono-1,4-lactone (50% inhibition at 11 mM, competitive inhibition)
KM: 0.63 mM for p-nitrophenyl-beta-D-fucoside
pH optimum: 5.5
pH range: 4.5-7.5
pH stability: 3 (rapid inactivation at 50°C within 10 min); 8.5 (80% activity after 2 h at 25°C)

Verhoef, R.; Beldman, G.; Schols, H.A.; Siika-aho, M.; Raettoe, M.; Buchert, J.; Voragen, A.G. Characterisation of a 1,4-beta-fucoside hydrolase degrading colanic acid (2005), Carbohydr. Res., 340, 1780-1788.
Organisms: Citrobacter sp.
Protein: VTT E-011941, isolated from a sample of compost, containing paper machine fines, chicken manure, and wood bark
Reaction and mechanism: colanic acid + H2O = beta-D-fucopyranose + 6-O-AcGlcbeta(1-4)[6-O-pyruvylGalbeta(1-4)GlcAbeta(1-3)Galbeta(1-3)]Fucbeta(1-4)Fucbeta-R (reaction mechanism)
Natural substrates and products: colanic acid + H2O -> ? (degradation)
Substrates and products: colanic acid + H2O -> ? (substrate structure, substrate and product purification and analysis, overview, de-O-acetylation of the substrate increases the activity, while depyruvylation reduces it); de-O-acetylated colanic acid + H2O -> ? (substrate structure, substrate and product purification and analysis, overview, de-O-acetylation of the substrate increases the activity, while depyruvylation reduces it); de-pyruvylated colanic acid + H2O -> ? (substrate structure, substrate and product purification and analysis, overview, de-O-acetylation of the substrate increases the activity, while depyruvylation reduces it)
Inhibitors (-): colanic acid (substrate inhibition at high concentrations)
KM: kinetics
Specific activity: 0.002 µmol/min/mg (partially purified enzyme)
Subunits: dimer (2 * 337000, SDS-PAGE, the enzyme is part of a high-molecular weight multiprotein complex of at least 6 individual proteins)
Molecular weight: 337000 Da (2 * 337000, SDS-PAGE, the enzyme is part of a high-molecular weight multiprotein complex of at least 6 individual proteins); 775000 Da (native PAGE, the enzyme is part of a high-molecular weight multiprotein complex of at least 6 individual proteins)
pH optimum: 7
pH range: 3-8
Temperature optimum: 50 °C
Temperature range: 20-80 °C
Thermal stability: 40 °C (stable up to); 50 °C (5 h, pH 7.0, 70% remaining activity)
Purification: 17fold, partially, by anion exchange chromatography, and gel filtration
Names used: 1,4-beta-fucoside hydrolase; colanase

Parikh, M.R.; Matsumura, I. Site-saturation mutagenesis is more efficient than DNA shuffling for the directed evolution of beta-fucosidase from beta-galactosidase (2005), J. Mol. Biol., 352, 621-628.
Organisms: Escherichia coli
Substrates and products: 4-nitrophenyl beta-D-fucopyranoside + H2O -> 4-nitrophenol + beta-D-fucose (recombinant mutant H540V/N604T of beta-galactosidase, EC 3.2.1.22)
KM: 2.56 mM for 4-nitrophenyl-beta-D-fucopyranoside (25°C, recombinant mutant H540V/N604T of beta-galactosidase, EC 3.2.1.22)
kcat: 21.5 s-1 for 4-nitrophenyl-beta-D-fucopyranoside (25°C, recombinant mutant H540V/N604T of beta-galactosidase, EC 3.2.1.22)
Variants: site-saturation mutagenesis is more efficient than DNA shuffling for the directed evolution of beta-fucosidase from beta-galactosidase, random mutagenesis of beta-galactosidase active site residues D201, H540, and N604, and high-throughput screening, the mutants show increased kcat/KM in beta-fucosidase reaction, and decreased activity in beta-galactosidase reaction, overview
Names used: beta-fucosidase; cf. EC 3.2.1.22, beta-galactosidase

Jacobson, R.L.; Studentsky, L.; Schlein, Y. Glycolytic and chitinolytic activities of Phlebotomus papatasi (Diptera: Psychodidae) from diverse ecological habitats (2007), Folia Parasitol., 54, 301-309.
Organisms: Phlebotomus papatasi
Protein: desert and oasis flies studied, male and female, Neot Hakikar (oasis), Jordan Valley spring (wet), Kfar Adumim starved (arid), Jordan Valley autumn (arid)
Substrates and products: 4-nitrophenyl beta-D-fucoside + H2O -> 4-nitrophenol + beta-D-fucose (activity measured in whole fly homogenates, substrate concentration of 6 mM in citrate buffer)
Specific activity: assay described, enzyme activity measured in homogenates of 10 to 15 male and female flies before and after sucrose meals, monitoring by spectroscopy, values of relative activity shown
Source tissue: whole body (whole fly homogenates)
pH optimum: 5.7 (assay at, pH-optimum estimated for)
Application: analysis (comparison of glycolytic and chitinolytic enzyme activities between desert and oasis flies of Phlebotomus papatasi to evaluate potential differences in susceptibility to infection with Leishmania major)
Names used: beta-D-fucosidase

Yoshida, S.; Park, D.S.; Bae, B.; Mackie, R.; Cann, I.K.; Nair, S.K. Structural and functional analyses of a glycoside hydrolase family 5 enzyme with an unexpected beta-fucosidase activity (2011), Biochemistry, 50, 3369-3375.
Organisms: Prevotella bryantii, Prevotella bryantii B14
Protein: glycoside hydrolase family 5 enzyme [Prevotella bryantii, Prevotella bryantii B14]
Substrates and products: 4-nitrophenyl alpha-L-arabinopyranoside + H2O -> 4-nitrophenol + alpha-L-arabinopyranose (about 60% of the activity with 4-nitrophenyl beta-D-fucopyranoside) [Prevotella bryantii, Prevotella bryantii B14]; 4-nitrophenyl beta-D-fucopyranoside + H2O -> 4-nitrophenol + beta-D-fucopyranose (best substrate) [Prevotella bryantii, Prevotella bryantii B14]; 4-nitrophenyl beta-D-galactopyranoside + H2O -> 4-nitrophenol + beta-D-galactopyranose (about 30% of the activity with 4-nitrophenyl beta-D-fucopyranoside) [Prevotella bryantii, Prevotella bryantii B14]; no substrate: xylan polysaccharides [Prevotella bryantii, Prevotella bryantii B14]
Variants: E205A (complete loss of activity) [Prevotella bryantii]; E239A (complete loss of activity) [Prevotella bryantii]
pH optimum: 5 (protein precipitates below) [Prevotella bryantii]
pH stability: 5 (protein precipitates below) [Prevotella bryantii]
Crystal structure: to 2.2 A resolution, space group C222. The overall topology consists of a central catalytic (alpha/beta)8 barrel composed of residues Thr14 through Phe413 flanked by amino- and carboxy-terminal extensions that consist of sheets that form an independent beta-sandwich domain. This small beta domain associates with the backside of the catalytic domain, and two domains associate through hydrophobic interactions [Prevotella bryantii]
Cloning: expression in Escherichia coli [Prevotella bryantii]
Names used: FucA [Prevotella bryantii]; Pb280 [Prevotella bryantii]